CDK1 inhibits ASB7 ability to ubiquitinate SUV39H1 by mediating phosphorylation of ASB7 during mitosis (Human).
GO-CAM causal activity model. Organism: Homo sapiens.
Gene products: ASB7, CDK1, CUL5, RNF7, SUV39H1

Activities:
1. cyclin-dependent protein serine/threonine kinase activity, enabled by CDK1 [direct assay: PMID 40440427]
   happens during: mitotic M phase [PMID 40440427]
   input: ASB7 [PMID 40440427]
   part of: negative regulation of protein ubiquitination (part of regulation of heterochromatin organization) [PMID 40440427]
   directly negatively regulates (-) step 3 (ASB7 ubiquitin-like ligase-substrate adaptor activity) [direct assay: PMID 40440427]
2. ubiquitin ligase complex scaffold activity, enabled by CUL5 [direct assay: PMID 23897481, PMID 27910872]
   occurs in: nucleus [PMID 38418882]
   part of: proteasome-mediated ubiquitin-dependent protein catabolic process [PMID 27910872]
   directly positively regulates (+) step 3 (ASB7 ubiquitin-like ligase-substrate adaptor activity) [author statement without traceable support: PMID 38418882]
3. ubiquitin-like ligase-substrate adaptor activity, enabled by ASB7 [direct assay: PMID 40440427]
   input: SUV39H1 [PMID 40440427]
   occurs in: heterochromatin [PMID 40440427]
   part of: proteasome-mediated ubiquitin-dependent protein catabolic process (part of regulation of heterochromatin organization) [PMID 40440427]
   provides input for step 4 (RNF7 ubiquitin protein ligase activity) [direct assay: PMID 29059170]
4. ubiquitin protein ligase activity, enabled by RNF7 [direct assay: PMID 34518685]
   input: SUV39H1 [PMID 40440427]
   part of: proteasome-mediated ubiquitin-dependent protein catabolic process [PMID 31253590, PMID 31387940]
   directly negatively regulates (-) step 5 (SUV39H1 histone H3K9 trimethyltransferase activity) [direct assay: PMID 34518685]
5. histone H3K9 trimethyltransferase activity, enabled by SUV39H1 [direct assay: PMID 10949293]
   occurs in: heterochromatin [PMID 10671371]
   part of: heterochromatin organization [PMID 11242053]